TBC1D1 (Homo sapiens): relations recorded in PhosphoSitePlus

TBC1D1 has its phosphorylation controlled by AKT1 [PMID 17995453, 20736484, 22617229, 23325788, 23749302, 24247980 and 5 more]; PRKAA1 [PMID 17995453, 20736484, 21722762, 22115753, 22322096, 22424773 and 21 more]; PRKAA2 [PMID 17995453, 20701589, 20736484, 20837646, 21454505, 21722762 and 24 more].